# CSK

Organism: Gallus gallus
Source: iPTMnet
Note: the organism is that of the substrates

Substrates (phosphorylation sites) (1):
- SRC (SRC proto-oncogene, non-receptor tyrosine kinase): Y527 (UniProt); PMID 2420005
